# hsa-miR-665

Organism: Homo sapiens
Source: miRTarBase
Content: experimentally tested microRNA to target interactions; genes are those of the organism named

Repressed targets with strong evidence (9):
- CUL4A (cullin 4A): Luciferase reporter assay, qRT-PCR, RNA pull down assay (site aagggagguggCUCCUGGg, aagggagguggcuccuGGg); PMID 37507642
- CD274 (CD274 molecule): Luciferase reporter assay, qRT-PCR; PMID 24577056
- SMAD3 (SMAD family member 3): Luciferase reporter assay, qRT-PCR, Western blotting (site AUUUUCUUUAAAAAUCCUGGG); PMID 34196584
- SDC1 (syndecan 1): Western blotting, Microarray, Immunofluorescence, qRT-PCR, Flow cytometry (site UCCAGGGGCUGCUUCCUCCUGGA); Flow cytometry, Immunofluorescence, Microarray, qRT-PCR, Western blotting (site UCCAGGGGCUGCUUCCUCCUGGA); PMID 1, 33042414
- CNR2 (cannabinoid receptor 2): Luciferase reporter assay, Western blot (site UCCCCGGAGUCGGAGGACCA); PMID 25111814
- MAPK8IP2 (mitogen-activated protein kinase 8 interacting protein 2): Luciferase reporter assay, Western blotting, qRT-PCR, Immunoprecipitaion (IP), Immunohistochemistry (IHC), Flow cytometry, RNA pull down assay (site CCACCGCUCUGUCUCCUGGC); PMID 38097567
- SRCIN1 (SRC kinase signaling inhibitor 1): HITS-CLIP, luciferasereporterassay, westernblotting, qrt-pcr (site UUCUUUUUCCUCUCCUGGA); PMID 32010277
- CDH3 (cadherin 3): ELISA, Luciferase reporter assay, Western blotting (site GGAACCUUCUUAGGCCUCCUGGU); PMID 33968210
- CRIM1 (cysteine rich transmembrane BMP regulator 1): Luciferase reporter assay, Western blotting, qRT-PCR; PMID 32523379

Weak evidence from HITS-CLIP, PMID 19536157 (17):
LYRM4, IREB2, MGAT5, SOCS6, RETSAT, PRKAB1, DMWD, RGS12, DFFB, CSGALNACT1, SNRNP25, ZNF555, MRPS15, SLC25A22, PEBP1, ICOSLG, MTMR7

Weak evidence from HITS-CLIP, PMID 22927820 (3):
- EIF2AK2 (eukaryotic translation initiation factor 2 alpha kinase 2)
- SPRED1 (sprouty related EVH1 domain containing 1)
- SYT15 (synaptotagmin 15)

Weak evidence from HITS-CLIP, PMID 23313552 (116):
- NPR1 (natriuretic peptide receptor 1)
- NDUFS5 (NADH:ubiquinone oxidoreductase subunit S5)
- TPM3 (tropomyosin 3)
- ZNF99 (zinc finger protein 99)
- SCARF1 (scavenger receptor class F member 1)
- MAPKAPK5 (MAPK activated protein kinase 5)
- ACBD7 (acyl-CoA binding domain containing 7)
- TMCO1 (transmembrane and coiled-coil domains 1)
- FBXO45 (F-box protein 45)
- TFDP2 (transcription factor Dp-2)
- SPINDOC (spindlin interactor and repressor of chromatin binding)
- MSANTD4 (Myb/SANT DNA binding domain containing 4 with coiled-coils)
- ATP6V0D2 (ATPase H+ transporting V0 subunit d2)
- SLC27A1 (solute carrier family 27 member 1)
- BPNT1 (3'(2'), 5'-bisphosphate nucleotidase 1)
- RGS9BP (regulator of G protein signaling 9 binding protein)
- MICOS10 (mitochondrial contact site and cristae organizing system subunit 10)
- APOL6 (apolipoprotein L6)
- GNG4 (G protein subunit gamma 4)
- RAB13 (RAB13, member RAS oncogene family)
- ALG10B (ALG10 alpha-1,2-glucosyltransferase B)
- SKIL (SKI like proto-oncogene)
- SCNM1 (sodium channel modifier 1)
- ANKRD40 (ankyrin repeat domain 40)
- TMEM216 (transmembrane protein 216)
- EIF2S3 (eukaryotic translation initiation factor 2 subunit gamma)
- KIAA1328 (KIAA1328)
- TES (testin LIM domain protein)
- NEK9 (NIMA related kinase 9)
- CCDC38 (coiled-coil domain containing 38)
- SINHCAF (SIN3-HDAC complex associated factor)
- IKBKG (inhibitor of nuclear factor kappa B kinase regulatory subunit gamma)
- GSTCD (glutathione S-transferase C-terminal domain containing)
- QDPR (quinoid dihydropteridine reductase)
- AEN (apoptosis enhancing nuclease)
- C3 (complement C3)
- AP1S3 (adaptor related protein complex 1 subunit sigma 3)
- WSB1 (WD repeat and SOCS box containing 1)
- DNAJC28 (DnaJ heat shock protein family (Hsp40) member C28)
- C5AR2 (complement C5a receptor 2)
- GEMIN4 (gem nuclear organelle associated protein 4)
- EIF3L (eukaryotic translation initiation factor 3 subunit L)
- CD300LG (CD300 molecule like family member g)
- EVI5 (ecotropic viral integration site 5)
- PURB (purine rich element binding protein B)
- GLUL (glutamate-ammonia ligase)
- SEPHS1 (selenophosphate synthetase 1)
- AMD1 (adenosylmethionine decarboxylase 1)
- PLA2G4A (phospholipase A2 group IVA)
- PDP2 (pyruvate dehydrogenase phosphatase catalytic subunit 2)
- CAMLG (calcium modulating ligand)
- MRI1 (methylthioribose-1-phosphate isomerase 1)
- HJURP (Holliday junction recognition protein)
- SLC60A1 (solute carrier family 60 member 1)
- POPDC1 (popeye domain cAMP effector 1)
- CCDC120 (coiled-coil domain containing 120)
- IFNAR2 (interferon alpha and beta receptor subunit 2)
- ZNF695 (zinc finger protein 695)
- DNAJB9 (DnaJ heat shock protein family (Hsp40) member B9)
- GPKOW (G-patch domain and KOW motifs)
- MED16 (mediator complex subunit 16)
- MRNIP (MRN complex interacting protein)
- RAB4A (RAB4A, member RAS oncogene family)
- MSL2 (MSL complex subunit 2)
- RPS27A (ribosomal protein S27a)
- SOAT1 (sterol O-acyltransferase 1)
- MYH9 (myosin heavy chain 9)
- RNASEH2B (ribonuclease H2 subunit B)
- ERN1 (endoplasmic reticulum to nucleus signaling 1)
- CPE (carboxypeptidase E)
- GTPBP10 (GTP binding protein 10)
- SRD5A1 (steroid 5 alpha-reductase 1)
- DHODH (dihydroorotate dehydrogenase (quinone))
- CDC73 (cell division cycle 73)
- ZNF566 (zinc finger protein 566)
- C1orf174 (chromosome 1 open reading frame 174)
- ZMYM1 (zinc finger MYM-type containing 1)
- PER2 (period circadian regulator 2)
- PARP2 (poly(ADP-ribose) polymerase 2)
- PSMC4 (proteasome 26S subunit, ATPase 4)
- PACS2 (phosphofurin acidic cluster sorting protein 2)
- SLX4IP (SLX4 interacting protein)
- CLCC1 (chloride channel CLIC like 1)
- C6orf141 (chromosome 6 open reading frame 141)
- PLEKHG2 (pleckstrin homology and RhoGEF domain containing G2)
- STEEP1 (STING1 ER exit protein 1)
- PAK1IP1 (PAK1 interacting protein 1)
- DENR (density regulated re-initiation and release factor)
- LLGL1 (LLGL scribble cell polarity complex component 1)
- CENPM (centromere protein M)
- TSPYL1 (TSPY like 1)
- MOB3A (MOB kinase activator 3A)
- ZNF460 (zinc finger protein 460)
- MRPS30 (mitochondrial ribosomal protein S30)
- BRMS1L (BRMS1 like transcriptional repressor)
- CYCS (cytochrome c, somatic)
- SHOC2 (SHOC2 leucine rich repeat scaffold protein)
- DTD2 (D-aminoacyl-tRNA deacylase 2)
- SLC24A4 (solute carrier family 24 member 4)
- SLC36A2 (solute carrier family 36 member 2)
- DCAF7 (DDB1 and CUL4 associated factor 7)
- UMPS (uridine monophosphate synthetase)
- ZSWIM1 (zinc finger SWIM-type containing 1)
- TERF2 (telomeric repeat binding factor 2)
- AS3MT (arsenite methyltransferase)
- AKNA (AT-hook transcription factor)
- TXNDC16 (thioredoxin domain containing 16)
- CACNG8 (calcium voltage-gated channel auxiliary subunit gamma 8)
- NOTO (notochord homeobox)
- BRIX1 (biogenesis of ribosomes BRX1)
- ACOT2 (acyl-CoA thioesterase 2)
- POLR1E (RNA polymerase I subunit E)
- ARL10 (ARF like GTPase 10)
- SPAST (spastin)
- RPF2 (ribosome production factor 2 homolog)
- TCF23 (transcription factor 23)

Weak evidence from HITS-CLIP, PMID 23706177 (35):
- PRORP (protein only RNase P catalytic subunit)
- ARL8B (ARF like GTPase 8B)
- EVC (EvC ciliary complex subunit 1)
- AGXT2 (alanine--glyoxylate aminotransferase 2)
- EXOSC2 (exosome component 2)
- SLC38A7 (solute carrier family 38 member 7)
- PAQR7 (progestin and adipoQ receptor family member 7)
- HRH4 (histamine receptor H4)
- ABHD15 (abhydrolase domain containing 15)
- BRI3BP (BRI3 binding protein)
- ZNF584 (zinc finger protein 584)
- MACC1 (MET transcriptional regulator MACC1)
- STAT2 (signal transducer and activator of transcription 2)
- PHACTR4 (phosphatase and actin regulator 4)
- MTX3 (metaxin 3)
- ZFAND4 (zinc finger AN1-type containing 4)
- MCUR1 (mitochondrial calcium uniporter regulator 1)
- RAB19 (RAB19, member RAS oncogene family)
- DTX3L (deltex E3 ubiquitin ligase 3L)
- PRIM2 (DNA primase subunit 2)
- PRXL2C (peroxiredoxin like 2C)
- SLC15A1 (solute carrier family 15 member 1)
- MAPK1IP1L (mitogen-activated protein kinase 1 interacting protein 1 like)
- SLC19A3 (solute carrier family 19 member 3)
- CASP8 (caspase 8)
- ZNF738 (zinc finger protein 738)
- SNRPD1 (small nuclear ribonucleoprotein D1 polypeptide)
- COX6B1 (cytochrome c oxidase subunit 6B1)
- PLAAT3 (phospholipase A and acyltransferase 3)
- EIF4A3 (eukaryotic translation initiation factor 4A3)
- PLEKHB2 (pleckstrin homology domain containing B2)
- SAR1A (secretion associated Ras related GTPase 1A)
- ZNF638 (zinc finger protein 638)
- SLC11A2 (solute carrier family 11 member 2)
- RFC2 (replication factor C subunit 2)

Weak evidence from HITS-CLIP, PMID 23824327 (145):
ABHD17B, AGBL5, ALDOA, ANGPT4, ANP32E, AQP6, AQR, ARSA, ARSK, BLOC1S3, BROX, CCDC68, CCL22, CDK19, CDKAL1, CHMP1B, CHORDC1, CLPB, COXFA4P1, CRCP, CRIPT, CRKL, DCTN6, DNAH9, DOCK7,
ELP6, ENAH, ENTPD5, EXOSC6, FBXW2, FBXW8, FOSL2, FRRS1, FRRS1L, FUT2, GLRX2, GPR75, GRSF1, HEXA, HOOK3, HRH1, HUS1, IPCEF1, IRGQ, KIAA1210, KIF1C, KLHL23, LINC00598, LIPC, LRRC47,
LY6G5B, MAK, MANSC1, MBL2, MGAM, MICA, MIDEAS, MPHOSPH8, MUC20, NCBP3, NDRG3, NDST3, NLRC3, NMUR1, NR2F6, NRXN3, NUDT19, NUP85, OGFRL1, OLFML2A, PATJ, PCDHA6, PCDHB11, PDCL3, PDPN,
PGAM5, PKNOX2, PLCE1, POLR1G, POLR3D, PPEF2, PRICKLE1, PRRG4, PTRH2, RAB36, RABAC1, RAP2B, RBM12B, RBMS2, RCBTB1, RD3, RPL28, RPP38-DT, SHOX, SIGLEC14, SIX3, SLC10A6, SLC16A4, SLC29A4, SLC30A6,
SLFN13, SMAD9, SNAPC3, SNX27, SPC24, SRP19, STRIP2, STX7, SUMO2, SUN2, SYNJ2BP, TAF8, TASOR, TBC1D19, TBL2, THAP1, TMEM59, TMTC1, TNPO3, TRAF1, TRAPPC2, TRIM65, TRPM7, UBE2N, UNC13D,
UQCRQ, UTP15, ZFP62, ZNF141, ZNF43, ZNF500, ZNF556, ZNF581, ZNF583, ZNF585B, ZNF607, ZNF623, ZNF639, ZNF665, ZNF681, ZNF749, ZNF766, ZNF770, ZNF783, ZNF891

Weak evidence from HITS-CLIP, PMID 24906430 (2):
- TBC1D24 (TBC1 domain family member 24)
- NOP14 (NOP14 nucleolar protein)

Weak evidence from HITS-CLIP, PMID 27418678 (7):
- CASTOR2 (cytosolic arginine sensor for mTORC1 subunit 2)
- NRIP3 (nuclear receptor interacting protein 3)
- STX4 (syntaxin 4)
- SLC25A53 (solute carrier family 25 member 53)
- MATN3 (matrilin 3)
- MARVELD2 (MARVEL domain containing 2)
- LPP (LIM domain containing preferred translocation partner in lipoma)

Weak evidence from Microarray, qRT-PCR, PMID 25964059 (1):
- PLCG1 (phospholipase C gamma 1)

Weak evidence from PAR-CLIP, PMID 20371350 (17):
CCR4, CENPN, DNAAF2, EMILIN2, EXOC8, GCC1, JAML, LIN7C, LLPH, LRIG2, NDUFA7, NKAP, RAB8A, SHC3, TBC1D13, VPS8, ZBTB7A

Weak evidence from PAR-CLIP, PMID 21572407 (21):
ZNF431, SPATA18, TCEA3, ELAVL2, SYAP1, PPM1L, CBY3, MRE11, SLC2A5, ZNF224, FOXO3, GGCX, ITGA3, CCND2, HEYL, PMPCA, RNF11, ZBTB18, MCF2L2, AHCYL2, HOXB3

Weak evidence from PAR-CLIP, PMID 22012620 (5):
DSTYK GRAMD4 SMURF2 TMEM86A ZNF620

Weak evidence from PAR-CLIP, PMID 22100165 (1):
PYGO1

Weak evidence from PAR-CLIP, PMID 22291592 (1):
POFUT1

Weak evidence from PAR-CLIP, PMID 23446348 (45):
- EMP1 (epithelial membrane protein 1)
- SLC25A45 (solute carrier family 25 member 45)
- KLLN (killin, p53 regulated DNA replication inhibitor)
- POLR1D (RNA polymerase I and III subunit D)
- ZNF641 (zinc finger protein 641)
- LHPP (phospholysine phosphohistidine inorganic pyrophosphate phosphatase)
- SLC35F1 (solute carrier family 35 member F1)
- MPLKIP (M-phase specific PLK1 interacting protein)
- TIAL1 (TIA1 cytotoxic granule associated RNA binding protein like 1)
- ARHGAP11A (Rho GTPase activating protein 11A)
- TMEM145 (transmembrane protein 145)
- MMAB (metabolism of cobalamin associated B)
- AGAP9 (ArfGAP with GTPase domain, ankyrin repeat and PH domain 9)
- IGF1 (insulin like growth factor 1)
- AK4 (adenylate kinase 4)
- PRIM1 (DNA primase subunit 1)
- HASPIN (histone H3 associated protein kinase)
- MCM8 (minichromosome maintenance 8 homologous recombination repair factor)
- SLPI (secretory leukocyte peptidase inhibitor)
- HACD2 (3-hydroxyacyl-CoA dehydratase 2)
- ZNF747 (zinc finger protein 747)
- CBS (cystathionine beta-synthase)
- NKRF (NFKB repressing factor)
- ZNF805 (zinc finger protein 805)
- CLIC4 (CLIC family member 4)
- PPP1R15B (protein phosphatase 1 regulatory subunit 15B)
- NPAP1 (nuclear pore associated protein 1)
- SLC30A5 (solute carrier family 30 member 5)
- TSLIG1 (tRNA splicing ligase complex subunit 1)
- PGPEP1 (pyroglutamyl-peptidase I)
- DNA2 (DNA replication helicase/nuclease 2)
- ZNF100 (zinc finger protein 100)
- RSRC1 (arginine and serine rich coiled-coil 1)
- FAAH (fatty acid amide hydrolase)
- CSTF1 (cleavage stimulation factor subunit 1)
- VPS26C (VPS26 endosomal protein sorting factor C)
- C1orf210 (chromosome 1 open reading frame 210)
- RPL35A (ribosomal protein L35a)
- PROM2 (prominin 2)
- MRPS16 (mitochondrial ribosomal protein S16)
- IRAK4 (interleukin 1 receptor associated kinase 4)
- IKZF3 (IKAROS family zinc finger 3)
- ATP13A4 (ATPase 13A4)
- SURF4 (surfeit 4)
- SPTBN2 (spectrin beta, non-erythrocytic 2)

Weak evidence from PAR-CLIP, PMID 23592263 (124):
- ABCF1 (ATP binding cassette subfamily F member 1)
- ACSBG1 (acyl-CoA synthetase bubblegum family member 1)
- ACTR1A (actin related protein 1A)
- AHR (aryl hydrocarbon receptor)
- ALG8 (ALG8 alpha-1,3-glucosyltransferase)
- ALOX15 (arachidonate 15-lipoxygenase)
- APAF1 (apoptotic peptidase activating factor 1)
- APOLD1 (apolipoprotein L domain containing 1)
- ARL14EP (ARF like GTPase 14 effector protein)
- ARL5B (ARF like GTPase 5B)
- ATP6V0A2 (ATPase H+ transporting V0 subunit a2)
- BBC3 (BCL2 binding component 3)
- BCAS4 (breast carcinoma amplified sequence 4)
- CALR (calreticulin)
- CARD8 (caspase recruitment domain family member 8)
- CARNMT1 (carnosine N-methyltransferase 1)
- CCDC77 (coiled-coil domain containing 77)
- CD4 (CD4 molecule)
- CDC5L (cell division cycle 5 like)
- CDCP1 (CUB domain containing protein 1)
- CEP97 (centrosomal protein 97)
- CERS1 (ceramide synthase 1)
- CLCN7 (Cl-/H+ antiporter 7)
- CNBP (CCHC-type zinc finger nucleic acid binding protein)
- CPA4 (carboxypeptidase A4)
- CRISPLD2 (cysteine rich secretory protein LCCL domain containing 2)
- CTDSP2 (CTD small phosphatase 2)
- CYP2C19 (cytochrome P450 family 2 subfamily C member 19)
- CYP8B1 (cytochrome P450 family 8 subfamily B member 1)
- DCPS (decapping enzyme, scavenger)
- DCTN5 (dynactin subunit 5)
- DNALI1 (dynein axonemal light intermediate chain 1)
- DNM2 (dynamin 2)
- EEF1A1 (eukaryotic translation elongation factor 1 alpha 1)
- EGF (epidermal growth factor)
- ERGIC2 (ERGIC and golgi 2)
- EVI5L (ecotropic viral integration site 5 like)
- FADS1 (fatty acid desaturase 1)
- GABPB1 (GA binding protein transcription factor subunit beta 1)
- GDE1 (glycerophosphodiester phosphodiesterase 1)
- GM2A (ganglioside GM2 activator)
- GNG3 (G protein subunit gamma 3)
- GNL3L (G protein nucleolar 3 like)
- GNS (glucosamine (N-acetyl)-6-sulfatase)
- GSR (glutathione-disulfide reductase)
- GUF1 (GTP binding elongation factor GUF1)
- GXYLT2 (glucoside xylosyltransferase 2)
- HSD3B7 (hydroxy-delta-5-steroid dehydrogenase, 3 beta- and steroid delta-isomerase 7)
- HSP90B1 (heat shock protein 90 beta family member 1)
- IAH1 (isoamyl acetate hydrolyzing esterase 1 (putative))
- ID3 (inhibitor of DNA binding 3)
- IFNLR1 (interferon lambda receptor 1)
- KCNK6 (potassium two pore domain channel subfamily K member 6)
- KLF2 (KLF transcription factor 2)
- KLHDC3 (kelch domain containing 3)
- KLHL25 (kelch like family member 25)
- KREMEN1 (kringle containing transmembrane protein 1)
- KRR1 (KRR1 small subunit processome component)
- LIX1L (limb and CNS expressed 1 like)
- MAFK (MAF bZIP transcription factor K)
- MEX3A (mex-3 RNA binding family member A)
- MRPL12 (mitochondrial ribosomal protein L12)
- MSANTD2 (Myb/SANT DNA binding domain containing 2)
- MTFMT (mitochondrial methionyl-tRNA formyltransferase)
- MTMR10 (myotubularin related protein 10)
- MYADM (myeloid associated differentiation marker)
- NACC1 (nucleus accumbens associated 1)
- NECAB3 (N-terminal EF-hand calcium binding protein 3)
- NEDD4L (NEDD4 like E3 ubiquitin protein ligase)
- NFIC (nuclear factor I C)
- NRGN (neurogranin)
- PAPOLA (poly(A) polymerase alpha)
- PDE11A (phosphodiesterase 11A)
- PFAS (phosphoribosylformylglycinamidine synthase)
- PLEKHM2 (pleckstrin homology and RUN domain containing M2)
- POFUT2 (protein O-fucosyltransferase 2)
- PPIF (peptidylprolyl isomerase F)
- PPP2R2B (protein phosphatase 2 regulatory subunit Bbeta)
- PSD4 (pleckstrin and Sec7 domain containing 4)
- PSMF1 (proteasome inhibitor subunit 1)
- PTPN14 (protein tyrosine phosphatase non-receptor type 14)
- RAD21 (RAD21 cohesin complex component)
- RESF1 (retroelement silencing factor 1)
- RFT1 (RFT1 glycolipid translocator homolog)
- RHD (Rh blood group D antigen)
- RNF144B (ring finger protein 144B)
- RNF20 (ring finger protein 20)
- RPRD2 (regulation of nuclear pre-mRNA domain containing 2)
- RRM1 (ribonucleotide reductase catalytic subunit M1)
- RRM2 (ribonucleotide reductase regulatory subunit M2)
- SERAC1 (serine active site containing 1)
- SIKE1 (suppressor of IKBKE 1)
- SLC25A33 (solute carrier family 25 member 33)
- SLC35E3 (solute carrier family 35 member E3)
- SLC6A1 (solute carrier family 6 member 1)
- SLFN12L (schlafen family member 12 like)
- SMARCD1 (SWI/SNF related BAF chromatin remodeling complex subunit D1)
- SMYD1 (SET and MYND domain containing 1)
- SPPL2A (signal peptide peptidase like 2A)
- STK17B (serine/threonine kinase 17b)
- STX6 (syntaxin 6)
- SUMF2 (sulfatase modifying factor 2)
- SYNGR2 (synaptogyrin 2)
- TBX20 (T-box transcription factor 20)
- TBXA2R (thromboxane A2 receptor)
- TIMM8A (translocase of inner mitochondrial membrane 8A)
- TIPIN (TIMELESS interacting protein)
- TMED10 (transmembrane p24 trafficking protein 10)
- TMEM63A (transmembrane protein 63A)
- TRMT112 (tRNA methyltransferase activator subunit 11-2)
- TRMT9B (tRNA methyltransferase 9B (putative))
- TTC39B (tetratricopeptide repeat domain 39B)
- UBE2F (ubiquitin conjugating enzyme E2 F (putative))
- UGGT1 (UDP-glucose glycoprotein glucosyltransferase 1)
- VASH1 (vasohibin 1)
- VPS4A (vacuolar protein sorting 4 homolog A)
- VPS52 (VPS52 subunit of GARP complex)
- ZNF17 (zinc finger protein 17)
- ZNF212 (zinc finger protein 212)
- ZNF527 (zinc finger protein 527)
- ZNF587 (zinc finger protein 587)
- ZNF589 (zinc finger protein 589)
- ZNF669 (zinc finger protein 669)
- ZNF788P (zinc finger family member 788, pseudogene)

Weak evidence from PAR-CLIP, PMID 24398324 (1):
- VPS18 (VPS18 core subunit of CORVET and HOPS complexes)

Weak evidence from PAR-CLIP, PMID 26701625 (52):
- ACBD5 (acyl-CoA binding domain containing 5)
- ALKBH5 (alkB homolog 5, RNA demethylase)
- AP2S1 (adaptor related protein complex 2 subunit sigma 1)
- APOBEC3C (apolipoprotein B mRNA editing enzyme catalytic subunit 3C)
- ATP8B2 (ATPase phospholipid transporting 8B2)
- CD3G (CD3 gamma subunit of T-cell receptor complex)
- CDK16 (cyclin dependent kinase 16)
- CDKN1A (cyclin dependent kinase inhibitor 1A)
- CLEC17A (C-type lectin domain containing 17A)
- DR1 (down-regulator of transcription 1)
- EI24 (EI24 autophagy associated transmembrane protein)
- EIF1AD (eukaryotic translation initiation factor 1A domain containing)
- FAT3 (FAT atypical cadherin 3)
- FBRS (fibrosin)
- GTF2F1 (general transcription factor IIF subunit 1)
- H2AC11 (H2A clustered histone 11)
- HIVEP3 (HIVEP zinc finger 3)
- HP1BP3 (heterochromatin protein 1 binding protein 3)
- HSPG2 (heparan sulfate proteoglycan 2)
- INTS3 (integrator complex subunit 3)
- ITPRIPL2 (ITPRIP like 2)
- KIAA0513 (KIAA0513)
- KIF21B (kinesin family member 21B)
- LNX2 (ligand of numb-protein X 2)
- MLF2 (myeloid leukemia factor 2)
- MMACHC (metabolism of cobalamin associated C)
- MPP2 (MAGUK p55 scaffold protein 2)
- MRO (maestro)
- NPTXR (neuronal pentraxin receptor)
- NUGGC (nuclear GTPase, germinal center associated)
- PCDHB16 (protocadherin beta 16)
- PIGO (phosphatidylinositol glycan anchor biosynthesis class O)
- PIGW (phosphatidylinositol glycan anchor biosynthesis class W)
- PLCD3 (phospholipase C delta 3)
- PLEKHM1 (pleckstrin homology and RUN domain containing M1)
- POLE (DNA polymerase epsilon, catalytic subunit)
- PPP2R2A (protein phosphatase 2 regulatory subunit Balpha)
- PRSS8 (serine protease 8)
- S100A16 (S100 calcium binding protein A16)
- SBK1 (SH3 domain binding kinase 1)
- SLC7A5 (solute carrier family 7 member 5)
- SLC9A7 (solute carrier family 9 member A7)
- SMC1A (structural maintenance of chromosomes 1A)
- SPECC1L (sperm antigen with calponin homology and coiled-coil domains 1 like)
- SRF (serum response factor)
- THSD4 (thrombospondin type 1 domain containing 4)
- TMEM41B (transmembrane protein 41B)
- TNFRSF10A (TNF receptor superfamily member 10a)
- TNPO2 (transportin 2)
- TOMM40 (translocase of outer mitochondrial membrane 40)
- TRIM6 (tripartite motif containing 6)
- TYRO3 (TYRO3 protein tyrosine kinase)

Weak evidence from PAR-CLIP, PMID 27292025 (140):
- ABCB7 (ATP binding cassette subfamily B member 7)
- ABCF3 (ATP binding cassette subfamily F member 3)
- ANKDD1A (ankyrin repeat and death domain containing 1A)
- ANKMY1 (ankyrin repeat and MYND domain containing 1)
- ARGFX (arginine-fifty homeobox)
- ARL5A (ARF like GTPase 5A)
- ARMH3 (armadillo like helical domain containing 3)
- ARPP19 (cAMP regulated phosphoprotein 19)
- ATF7IP (activating transcription factor 7 interacting protein)
- ATM (ATM serine/threonine kinase)
- BCKDK (branched chain keto acid dehydrogenase kinase)
- BLOC1S5 (biogenesis of lysosomal organelles complex 1 subunit 5)
- BTG2 (BTG anti-proliferation factor 2)
- BTLA (B and T lymphocyte associated)
- C1GALT1C1 (C1GALT1 specific chaperone 1)
- CCPG1 (cell cycle progression 1)
- CD209 (CD209 molecule)
- CDC14B (cell division cycle 14B)
- CDC34 (cell division cycle 34, ubiquitin conjugating enzyme)
- CGNL1 (cingulin like 1)
- CHP1 (calcineurin like EF-hand protein 1)
- COLCA1 (colorectal cancer associated 1)
- DAD1 (defender against cell death 1)
- DCPH1 (damage control phosphatase 1)
- DTWD2 (DTW motif tRNA-uridine aminocarboxypropyltransferase 2)
- DYNC1LI2 (dynein cytoplasmic 1 light intermediate chain 2)
- EFCAB11 (EF-hand calcium binding domain 11)
- ETV7 (ETS variant transcription factor 7)
- F2 (coagulation factor II, thrombin)
- FAM234B (family with sequence similarity 234 member B)
- FDXACB1 (ferredoxin-fold anticodon binding domain containing 1)
- FEM1A (fem-1 homolog A)
- FLCN (folliculin)
- FZD4 (frizzled class receptor 4)
- GJC1 (gap junction protein gamma 1)
- GNAI3 (G protein subunit alpha i3)
- GPALPP1 (GPALPP motifs containing 1)
- GPR63 (G protein-coupled receptor 63)
- GTF3C6 (general transcription factor IIIC subunit 6)
- HACE1 (HECT domain and ankyrin repeat containing E3 ubiquitin protein ligase 1)
- HAUS3 (HAUS augmin like complex subunit 3)
- HOMEZ (homeobox and leucine zipper encoding)
- IDE (insulin degrading enzyme)
- INAFM1 (InaF motif containing 1)
- IRAK2 (interleukin 1 receptor associated kinase 2)
- KCNE4 (potassium voltage-gated channel subfamily E regulatory subunit 4)
- KCTD21 (potassium channel tetramerization domain containing 21)
- KIF3A (kinesin family member 3A)
- KNL1 (kinetochore scaffold 1)
- KRTAP9-6 (keratin associated protein 9-6)
- LAT2 (linker for activation of T cells family member 2)
- LIPG (lipase G, endothelial type)
- LPXN (leupaxin)
- MAGI3 (membrane associated guanylate kinase, WW and PDZ domain containing 3)
- MAN1C1 (mannosidase alpha class 1C member 1)
- MDC1 (mediator of DNA damage checkpoint 1)
- MED17 (mediator complex subunit 17)
- MED7 (mediator complex subunit 7)
- MISO1 (mitochondrial inner membrane subdomain organizer 1)
- MMS22L (MMS22 like, DNA repair protein)
- MPZL3 (myelin protein zero like 3)
- MSMO1 (methylsterol monooxygenase 1)
- MTHFD1 (methylenetetrahydrofolate dehydrogenase, cyclohydrolase and formyltetrahydrofolate synthetase 1)
- MTPAP (mitochondrial poly(A) polymerase)
- MXRA7 (matrix remodeling associated 7)
- NCAPG2 (non-SMC condensin II complex subunit G2)
- NCR3LG1 (natural killer cell cytotoxicity receptor 3 ligand 1)
- NOP53 (NOP53 ribosome biogenesis factor)
- NPFFR1 (neuropeptide FF receptor 1)
- NT5DC3 (5'-nucleotidase domain containing 3)
- NUCB1 (nucleobindin 1)
- NUP205 (nucleoporin 205)
- OPRK1 (opioid receptor kappa 1)
- OR2A4 (olfactory receptor family 2 subfamily A member 4)
- PPFIBP1 (PPFIB scaffold protein 1)
- PPM1K (protein phosphatase, Mg2+/Mn2+ dependent 1K)
- PTCD2 (pentatricopeptide repeat domain 2)
- PTGR2 (prostaglandin reductase 2)
- PTK6 (protein tyrosine kinase 6)
- QTRT2 (queuine tRNA-ribosyltransferase accessory subunit 2)
- RASA4 (RAS p21 protein activator 4)
- RASSF9 (Ras association domain family member 9)
- RBM28 (RNA binding motif protein 28)
- RFLNB (refilin B)
- RHOF (ras homolog family member F, filopodia associated)
- RIF1 (replication timing regulatory factor 1)
- RTL8C (retrotransposon Gag like 8C)
- S1PR1 (sphingosine-1-phosphate receptor 1)
- SERTAD1 (SERTA domain containing 1)
- SESN1 (sestrin 1)
- SETD9 (SET domain containing 9)
- SFMBT2 (Scm like with four mbt domains 2)
- SFXN2 (sideroflexin 2)
- SFXN3 (sideroflexin 3)
- SGSM2 (small G protein signaling modulator 2)
- SH3BP2 (SH3 domain binding protein 2)
- SH3RF2 (SH3 domain containing ring finger 2)
- SHMT1 (serine hydroxymethyltransferase 1)
- SLC25A16 (solute carrier family 25 member 16)
- SLC30A10 (solute carrier family 30 member 10)
- SLC41A2 (solute carrier family 41 member 2)
- SNRNP35 (small nuclear ribonucleoprotein U11/U12 subunit 35)
- SOX12 (SRY-box transcription factor 12)
- SPATS2L (spermatogenesis associated serine rich 2 like)
- SRRD (SRR1 domain containing)
- SRSF7 (serine and arginine rich splicing factor 7)
- STEAP2 (STEAP2 metalloreductase)
- STYX (serine/threonine/tyrosine interacting protein)
- SUSD1 (sushi domain containing 1)
- TANK (TRAF family member associated NFKB activator)
- TAT (tyrosine aminotransferase)
- TBCCD1 (TBCC domain containing 1)
- TGIF1 (TGFB induced factor homeobox 1)
- TMEM169 (transmembrane protein 169)
- TMEM170A (transmembrane protein 170A)
- TMEM33 (transmembrane protein 33)
- TMEM9 (transmembrane protein 9)
- TMPRSS4 (transmembrane serine protease 4)
- TTC22 (tetratricopeptide repeat domain 22)
- TTC39C (tetratricopeptide repeat domain 39C)
- TTL (tubulin tyrosine ligase)
- TXNL4B (thioredoxin like 4B)
- USP1 (ubiquitin specific peptidase 1)
- USP45 (ubiquitin specific peptidase 45)
- VCAM1 (vascular cell adhesion molecule 1)
- VENTX (VENT homeobox)
- WFDC8 (WAP four-disulfide core domain 8)
- WT1 (WT1 transcription factor)
- ZC3H8 (zinc finger CCCH-type containing 8)
- ZDHHC24 (zDHHC palmitoyltransferase 24)
- ZNF101 (zinc finger protein 101)
- ZNF124 (zinc finger protein 124)
- ZNF280C (zinc finger protein 280C)
- ZNF329 (zinc finger protein 329)
- ZNF490 (zinc finger protein 490)
- ZNF674 (zinc finger protein 674)
- ZNF699 (zinc finger protein 699)
- ZNF790 (zinc finger protein 790)
- ZSCAN22 (zinc finger and SCAN domain containing 22)
- ZSCAN29 (zinc finger and SCAN domain containing 29)
